Pathway figure: Signaling pathway TGFBeta-SMAD
Paper: The RS4939827 polymorphism in the SMAD7 GENE and its association with Mediterranean diet in colorectal carcinogenesis. Jéssica Alonso-Molero, et al. BMC Med Genet. 2017;18:122. PMC5661920, F1
Candidate Homo sapiens genes, from OCR of the figure and alias matching: SMAD1, SMAD4, SMAD5, SMAD6, SMAD7, SMAD9, SMAD2, SMAD3, TGFB1, TGFB2, TGFB3, SMURF1, SMURF2, ZFYVE9, SAR1A, SKI

Caption: Signaling pathway TGFβ-SMAD
